# Sodium diethyldithiocarbamate
KEGG compound C19599
Also called: Ditiocarb sodium

Properties
- Formula: C5H10NS2. Na
- Exact mass: 171.0152
- Mol weight: 171.26

Cross-references
- CAS: 148-18-5
- PubChem: 124490270
